Pathway figure: Caspases and Kinases in a Death Grip
Paper: Caspases and Kinases in a Death Grip. Manabu Kurokawa, et al. Cell. ;138(5):838-854. PMC3390419, Figure 1
Automatic matches of the figure's words to Homo sapiens gene names (unchecked): FAS, FADD, BID, BAX, BCL2

Caption: Three major apoptotic pathways, initiated by the apical caspase-2, −9, and −8/10, are depicted. In the extrinsic pathway of apoptosis, caspase-8 (or caspase-10) is activated upon the binding of a cognate ligand such as Fas ligand through the formation of the death-inducing signaling complex (DISC), which includes a death receptor (for example, Fas) and a death domain-containing adaptor protein (for example, Fas-associated death domain or FADD). Once active, caspase-8 directly cleaves and activates executioner caspases (for example, caspase-3) and/or the BH3-only protein Bid, which activates the intrinsic apoptotic pathway by triggering oligomerization (activation) of the proapoptotic proteins Bax and Bak. Bax/ Bak activation is promoted by cleaved Bid (tBid), as well as other BH3-only proteins; the antiapoptotic Bcl-2 family members regulate the inhibition of Bax/Bak. The intrinsic pathway leads to the release of cytochrome c from the intermembrane space of the mitochondria to the cytoplasm. Binding of cytochrome c induces oligomerization of the adaptor protein Apaf-1, which recruits and activates caspase-9 (through formation of the apoptosome), leading to activation of executioner caspases. Caspase-2 is activated through the PIDDosome, which consists of the two adaptor proteins, PIDD (p53-induced protein with a death domain) and RAIDD (RIP-associated ICH-1/CED-3 homologous protein with a death domain). Only a few direct caspase-2 substrates have been identified, and apoptotic pathways induced by the activation of caspase-2 appear to be mediated at least in part by the cleavage of Bid.
